Causal activity model. Organism: Xenopus tropicalis.

1. activity of ext1 [morpholino experiment: PMID 17112317]
   is causally upstream of or within embryonic body morphogenesis [morpholino experiment: PMID 17112317]
2. activity of spice1 [morpholino experiment: PMID 17112317]
   is causally upstream of or within embryonic body morphogenesis [morpholino experiment: PMID 17112317]
3. activity of ubn2 [morpholino experiment: PMID 17112317]
   is causally upstream of or within embryonic body morphogenesis [morpholino experiment: PMID 17112317]
4. activity of ncaph2 [morpholino experiment: PMID 17112317]
   is causally upstream of or within embryonic body morphogenesis [morpholino experiment: PMID 17112317]
5. activity of suv39h2 [morpholino experiment: PMID 17112317]
   is causally upstream of or within embryonic body morphogenesis [morpholino experiment: PMID 17112317]
6. activity of znf326 [morpholino experiment: PMID 17112317]
   is causally upstream of or within embryonic body morphogenesis [morpholino experiment: PMID 17112317]
7. activity of tsg101 [morpholino experiment: PMID 17112317]
   is causally upstream of or within embryonic body morphogenesis [morpholino experiment: PMID 17112317]
8. activity of rtf2 [morpholino experiment: PMID 17112317]
   is causally upstream of or within embryonic body morphogenesis [morpholino experiment: PMID 17112317]
9. activity of padi2 [morpholino experiment: PMID 17112317]
   is causally upstream of or within embryonic body morphogenesis [morpholino experiment: PMID 17112317]
10. activity of smad3 [morpholino experiment: PMID 17112317]
   is causally upstream of or within embryonic body morphogenesis [morpholino experiment: PMID 17112317]
11. activity of arid4a [morpholino experiment: PMID 17112317]
   is causally upstream of or within embryonic body morphogenesis [morpholino experiment: PMID 17112317]
12. activity of cpsf4 [morpholino experiment: PMID 17112317]
   is causally upstream of or within embryonic body morphogenesis [morpholino experiment: PMID 17112317]
13. activity of mark2 [morpholino experiment: PMID 17112317]
   is causally upstream of or within embryonic body morphogenesis [morpholino experiment: PMID 17112317]
14. activity of smad9 [morpholino experiment: PMID 17112317]
   is causally upstream of or within embryonic body morphogenesis [morpholino experiment: PMID 17112317]
15. activity of tgif1 [morpholino experiment: PMID 17112317]
   is causally upstream of or within embryonic body morphogenesis [morpholino experiment: PMID 17112317]
16. activity of dynlt1 [morpholino experiment: PMID 17112317]
   is causally upstream of or within embryonic body morphogenesis [morpholino experiment: PMID 17112317]
17. activity of fgfr4 [morpholino experiment: PMID 17112317]
   is causally upstream of or within embryonic body morphogenesis [morpholino experiment: PMID 17112317]
18. activity of skida1 [morpholino experiment: PMID 17112317]
   is causally upstream of or within embryonic body morphogenesis [morpholino experiment: PMID 17112317]
19. activity of smad2 [morpholino experiment: PMID 17112317]
   is causally upstream of or within embryonic body morphogenesis [morpholino experiment: PMID 17112317]
20. activity of kmt5b [morpholino experiment: PMID 17112317]
   is causally upstream of or within embryonic body morphogenesis [morpholino experiment: PMID 17112317]
21. activity of dock7 [morpholino experiment: PMID 17112317]
   is causally upstream of or within embryonic body morphogenesis [morpholino experiment: PMID 17112317]
22. activity of smad6 [morpholino experiment: PMID 17112317]
   is causally upstream of or within embryonic body morphogenesis [morpholino experiment: PMID 17112317]
23. activity of pdss2 [morpholino experiment: PMID 17112317]
   is causally upstream of or within embryonic body morphogenesis [morpholino experiment: PMID 17112317]
24. activity of fgfr3 [morpholino experiment: PMID 17112317]
   is causally upstream of or within embryonic body morphogenesis [morpholino experiment: PMID 17112317]
25. activity of pced1a [morpholino experiment: PMID 17112317]
   is causally upstream of or within embryonic body morphogenesis [morpholino experiment: PMID 17112317]
26. activity of cep295 [morpholino experiment: PMID 17112317]
   is causally upstream of or within embryonic body morphogenesis [morpholino experiment: PMID 17112317]
27. activity of rxrb [morpholino experiment: PMID 17112317]
   is causally upstream of or within embryonic body morphogenesis [morpholino experiment: PMID 17112317]
28. activity of cdk2ap2 [morpholino experiment: PMID 17112317]
   is causally upstream of or within embryonic body morphogenesis [morpholino experiment: PMID 17112317]
29. activity of dync1li1 [morpholino experiment: PMID 17112317]
   is causally upstream of or within embryonic body morphogenesis [morpholino experiment: PMID 17112317]
30. activity of st13 [morpholino experiment: PMID 17112317]
   is causally upstream of or within embryonic body morphogenesis [morpholino experiment: PMID 17112317]
31. activity of lefty1 [morpholino experiment: PMID 17112317]
   is causally upstream of or within embryonic body morphogenesis [morpholino experiment: PMID 17112317]
32. activity of myo18b [morpholino experiment: PMID 17112317]
   is causally upstream of or within embryonic body morphogenesis [morpholino experiment: PMID 17112317]
33. activity of smad10 [morpholino experiment: PMID 17112317]
   is causally upstream of or within embryonic body morphogenesis [morpholino experiment: PMID 17112317]
34. activity of calhm2 [morpholino experiment: PMID 17112317]
   is causally upstream of or within embryonic body morphogenesis [morpholino experiment: PMID 17112317]
35. activity of baz1b [morpholino experiment: PMID 17112317]
   is causally upstream of or within embryonic body morphogenesis [morpholino experiment: PMID 17112317]
36. activity of vhl [morpholino experiment: PMID 17112317]
   is causally upstream of or within embryonic body morphogenesis [morpholino experiment: PMID 17112317]

Gene products: arid4a, baz1b, calhm2, cdk2ap2, cep295, cpsf4, dock7, dync1li1, dynlt1, ext1, fgfr3, fgfr4, kmt5b, lefty1, mark2, myo18b, ncaph2, padi2, pced1a, pdss2, rtf2, rxrb, skida1, smad10, smad2, smad3, smad6, smad9, spice1, st13, suv39h2, tgif1, tsg101, ubn2, vhl, znf326

Model: XB-ART-34948:Defining synphenotype groups in Xenopus tropicalis by use of antisense morpholino oligonucleotides. (body morphogenesis set)